Pathway figure: Role of the SIK2-p35-PJA2 complex in pancreatic beta cell functional compensation
Paper: Role of the SIK2-p35-PJA2 complex in pancreatic beta cell functional compensation. Jun-Ichi Sakamaki, et al. Nat Cell Biol. 2014 Mar;16(3):234-244. PMC4107453, Figure 8
Candidate Homo sapiens genes, from OCR of the figure and alias matching: SIK2, CDK5, TSC2, PJA2

Caption: (a) Western blot anaylsis showing SIK2 and phosphorylation of ACC and AMPKα in MIN6 cells cultured for 15 h in 0, 5 or 25 mM glucose. Data is representative of three independent experiments. (b) Integrated model for AMPK-family mediated control of beta cell function. Left: the AMPK-mTOR signalling: In response to glucose, AMPK catalytic activity (left) is inhibited due to increase in ATP: AMP ratio. This in turn leads to depression of TORC1 and insulin biosynthesis. Right: the SIK2-p35-CDK5-PJA2 pathway: unlike AMPK, SIK2 protein, and in turn net activity, is increased in high glucose. SIK2 phosphorylates p35 at Ser91 which triggers its ubiquitination by the E3 ligase PJA2, resulting in activation of calcium signalling and insulin secretion.
